Curated chemical-gene interactions, Comparative Toxicogenomics Database
Organism: organism not stated

Interactions in context:
- AQP1 protein affects the transport of the compound (PMID 17543213)
- CFTR protein affects the transport of the compound (PMID 15657297)
- [GPX1 protein results in increased metabolism of Hydrogen Peroxide] which results in increased chemical synthesis of the compound (PMID 11861405)
- NR3C2 protein affects the abundance of the compound (PMID 15802372)

Compound: Water (MeSH D014867)
